TRMT11: pathway-derived functional interactions
Reactome functional interaction network. Organism: Homo sapiens.

- TRMT11 is functionally linked, without direction, to [same complex] TRMT112.